# N1-dansyl-spermine
Type: synthetic organic

Targets:
1. GluN2A [GRIN2A] (channel blocker, non-selective; human; GluN2A = GluN2B >> GluN2C = GluN2D)
2. GluN2B [GRIN2B] (channel blocker, non-selective; human; GluN2A = GluN2B >> GluN2C = GluN2D)
3. GluN2C [GRIN2C] (channel blocker, non-selective; human; GluN2A = GluN2B >> GluN2C = GluN2D)
4. GluN2D [GRIN2D] (channel blocker, non-selective; human; GluN2A = GluN2B >> GluN2C = GluN2D)